SAP130 (Sin3A-associated protein, 130kDa)
Signalling relations curated in SPIKE. Organism: Homo sapiens.

Member of: TFTC (complex); STAGA (complex)
Interacts with: SMAD3 (Y2H) [PMID 15231748]